Trpm5 (MGI:MGI:1861718)
GO-CAM causal activity model. Organism: Mus musculus.

Annotated activities:
- Trpm5 has calcium-activated cation channel activity [direct assay: PMID 14657398]
- Trpm5 acts causally upstream of or within monoatomic ion transmembrane transport [direct assay: PMID 14657398]
- Trpm5 has potassium channel activity [direct assay: PMID 14657398]
- Trpm5 has sodium channel activity [direct assay: PMID 14657398]
Other statements:
- Trpm5 (located in membrane) [sequence similarity: PMID 10915772]